Caption: The whole analysis process of this research. (A) Integration of scRNA-seq (monocyte differentiation) with bulk RNA-seq from TCGA/GEO to derive OncoImmune DEGs; (B) Construction of an ML-based prognostic model from hub DEGs (LASSO + multivariable analysis) with stratification into high- and low-risk LMS; (C) Linking the risk score to genomic alterations, immune infiltration/composition, and pathway enrichment; (D) Proposed ATRX–CCDC69–mast-cell axis connecting monocyte differentiation to immune activity and prognosis in LMS. LMS: Leiomyosarcoma; DEGs: Differentially expressed genes; scRNA-seq: Single-cell RNA sequencing; TCGA: The Cancer Genome Atlas; GEO: Gene Expression Omnibus; ML: Machine learning
Paper: OncoImmune machine-learning model predicts immune response and prognosis in leiomyosarcoma. Jingrong Deng, et al. Biomol Biomed. 2025 Sep 9;25(10). PMC12451976, F1
Pathway figure: Whole analysis process of this research
